Ligand: CGB
Organism: Homo sapiens

Receptors in cell-cell communication lists:
- LHCGR (Lutropin-choriogonadotropic hormone receptor): listed by Pavlicev 2017, Qiao 2014, Ramilowski 2015, iTALK; literature supported